Organism: Haemophilus ducreyi (strain 35000HP / ATCC 700724)

Sub-pathway: D-alanine from L-alanine
Step 1 of 1: Alanine racemase, gene alr (HD_0624), UniProt Q7VNC9, EC 5.1.1.1
  L-alanine = D-alanine [RHEA:20249]
  Cofactors: pyridoxal 5'-phosphate
  Function: Catalyzes the interconversion of L-alanine and D-alanine. May also act on other amino acids.
  Evidence for the pathway: by sequence model

Pathway: D-alanine biosynthesis (amino-acid biosynthesis) in Haemophilus ducreyi (strain 35000HP / ATCC 700724).
